Delphin (cpd15028) in ModelSEED biochemistry

formula C27H30O17, charge 0, mass 624.0; SMILES [O-]c1cc(O[C@@H]2O[C@H](CO)[C@@H](O)[C@H](O)[C@H]2O)c2cc(O[C@@H]3O[C@H](CO)[C@@H](O)[C@H](O)[C@H]3O)c(-c3cc(O)c(O)c(O)c3)[o+]c2c1; InChIKey XCTGXGVGJYACEI-LCENJUANSA-N

Synonyms: 3,5-bis(beta-D-glucopyranosyloxy)-2-(3,4,5-trihydroxyphenyl)chromenium-7-olate; Delphinidin 3,5-diglucoside; delphinidin 3,5-bis-O-beta-D-glucoside; delphinidin 3,5-di-O-beta-D-glucoside; delphinidin-3,5-diglucoside

KEGG C16312; MetaCyc CPD-7139; ChEBI 77838

Formed in:
- UDP-glucose + Mirtillin => UDP + H+ + Delphin (rxn07701, EC 2.4.1.-)
- Mirtillin + UDP-GLUCOSE => UDP + H+ + Delphin (rxn24707, EC 2.4.1.-)
- 1-O-Sinapoyl-beta-D-glucose + Mirtillin => H+ + Sinapate + Delphin (rxn40139)
- Mirtillin + 1-O-Vanilloyl-beta-D-glucose => H+ + Vanillate + Delphin (rxn43200, EC 2.4.1.299)
Consumed in:
- 4-Coumaroyl-CoA + Delphin <=> CoA + Delphinidin 3-O-beta-D-glucoside 5-O-(6-coumaroyl-beta-D-glucoside) (rxn07673, EC 2.3.1.153)
- UDP-glucose + Delphin => UDP + H+ + Delphinidin 3,5,3'-triglucoside (rxn07702, EC 2.4.1.238)
- Caffeoyl-CoA + Delphin <=> CoA + Delphinidin 3-glucoside 5-caffoyl-glucoside (rxn07734, EC 2.3.1.153)
- Delphin + UDP-GLUCOSE => UDP + H+ + Delphinidin 3,5,3'-triglucoside (rxn24708, EC 2.4.1.238)
- Caffeoyl-CoA + Delphin <=> CoA + delphinidin 3-O-glucosyl-5-O-caffeoylglucoside (rxn24710, EC 2.3.1.153)